A drug

[Properties]
  Formula: C22H30O5
  Exact mass: 374.2093
  Mol weight: 374.47

[Efficacy]
  Antiallergic, Anti-inflammatory, Glucocorticoid receptor agonist

[Diseases]
  Congenital adrenal hyperplasia
  Rheumatoid arthritis
  Juvenile rheumatoid arthritis
  Ankylosing spondylitis
  Psoriatic arthritis
  Systemic lupus erythematosus
  Systemic dermatomyositis and polymyositis
  Bullous dermatitis herpetiformis
  Erythema multiforme
  Stevens-Johnson syndrome
  Seborrheic dermatitis
  Mycosis fungoides
  Pemphigus
  Severe psoriasis
  Seasonal or perennial allergic rhinitis
  Contact dermatitis
  Bronchial asthma
  Atopic dermatitis
  Optic neuritis
  Pulmonary tuberculosis
  Acquired (autoimmune) hemolytic anemia
  Nephrotic syndrome
  Ulcerative colitis
  Multiple sclerosis

[Targets]
  NR3C1 (GR)

[Pathways of the targets]
  Neuroactive ligand-receptor interaction (hsa04080)

[Metabolism]
  Enzyme: CYP3A4

[Class]
  Anti-inflammatory
  DG01955  Corticosteroid
  DG02068  Glucocorticoid
  Dermatological agent
  DG03243  Atopic dermatitis agent
  Metabolizing enzyme substrate
  DG01633  CYP3A/CYP3A4 substrate
  DG02913  CYP3A4 substrate

Name of this drug: Methylprednisolone (JP19/USP/INN)
KEGG drug D00407
Also called: Medrol (TN)

[Products]
  METHYLPREDNISOLONE (A-S Medication Solutions), METHYLPREDNISOLONE (A-S Medication Solutions), METHYLPREDNISOLONE (Advanced Rx Pharmacy of Tennessee), METHYLPREDNISOLONE (Advanced Rx Pharmacy of Tennessee), METHYLPREDNISOLONE (Advanced Rx Pharmacy of Tennessee), METHYLPREDNISOLONE (American Health Packaging), METHYLPREDNISOLONE (Amneal Pharmaceuticals LLC), METHYLPREDNISOLONE (Asclemed USA), METHYLPREDNISOLONE (Asclemed USA), METHYLPREDNISOLONE (BluePoint Laboratories), METHYLPREDNISOLONE (BluePoint Laboratories), METHYLPREDNISOLONE (Bryant Ranch Prepack), METHYLPREDNISOLONE (Bryant Ranch Prepack), METHYLPREDNISOLONE (Bryant Ranch Prepack), METHYLPREDNISOLONE (Bryant Ranch Prepack), METHYLPREDNISOLONE (Bryant Ranch Prepack), METHYLPREDNISOLONE (Chartwell RX), METHYLPREDNISOLONE (Doc Rx), METHYLPREDNISOLONE (Endo USA), METHYLPREDNISOLONE (Epic Pharma), METHYLPREDNISOLONE (Major Pharmaceuticals), METHYLPREDNISOLONE (Mylan Pharmaceuticals), METHYLPREDNISOLONE (NuCare Pharmaceuticals), METHYLPREDNISOLONE (NuCare Pharmaceuticals), METHYLPREDNISOLONE (PD-Rx Pharmaceuticals), METHYLPREDNISOLONE (Preferred Pharmaceuticals), METHYLPREDNISOLONE (Preferred Pharmaceuticals), METHYLPREDNISOLONE (Proficient Rx LP), METHYLPREDNISOLONE (Proficient Rx LP), METHYLPREDNISOLONE (Proficient Rx LP), METHYLPREDNISOLONE (Quality Care Products), METHYLPREDNISOLONE (REMEDYREPACK), METHYLPREDNISOLONE (REMEDYREPACK), METHYLPREDNISOLONE (RedPharm Drug), METHYLPREDNISOLONE (RedPharm Drug), METHYLPREDNISOLONE (RedPharm Drug), METHYLPREDNISOLONE (Redpharm Drug), METHYLPREDNISOLONE (ST. MARY'S MEDICAL PARK PHARMACY), METHYLPREDNISOLONE (Sportpharm), METHYLPREDNISOLONE (Tianjin Tianyao Pharmaceuticals), METHYLPREDNISOLONE (Zydus Lifesciences Limited), METHYLPREDNISOLONE (Zydus Pharmaceuticals USA)

[Classification]
  Anatomical Therapeutic Chemical (ATC) classification > D DERMATOLOGICALS > D07 CORTICOSTEROIDS, DERMATOLOGICAL PREPARATIONS > D07A CORTICOSTEROIDS, PLAIN > D07AA Corticosteroids, weak (group I) > D07AA01 Methylprednisolone
  Anatomical Therapeutic Chemical (ATC) classification > D DERMATOLOGICALS > D10 ANTI-ACNE PREPARATIONS > D10A ANTI-ACNE PREPARATIONS FOR TOPICAL USE > D10AA Corticosteroids, combinations for treatment of acne > D10AA02 Methylprednisolone
  Anatomical Therapeutic Chemical (ATC) classification > H SYSTEMIC HORMONAL PREPARATIONS, EXCL. SEX HORMONES AND INSULINS > H02 CORTICOSTEROIDS FOR SYSTEMIC USE > H02A CORTICOSTEROIDS FOR SYSTEMIC USE, PLAIN > H02AB Glucocorticoids > H02AB04 Methylprednisolone
  USP drug classification > Hormonal Agents, Stimulant/Replacement/Modifying (Adrenal) > Methylprednisolone
  USP drug classification > Inflammatory Bowel Disease Agents > Glucocorticoids > Methylprednisolone
  Therapeutic category of drugs in Japan > 2  Agents affecting individual organs > 24  Hormones > 245  Adrenal hormone preparations > 2456  Prednisolones
  Drug groups > Anti-inflammatory > DG01955  Corticosteroid > DG02068  Glucocorticoid > DG00410  Methylprednisolone
  Drug groups > Dermatological agent > DG03243  Atopic dermatitis agent
  Drug groups > Metabolizing enzyme substrate > DG01633  CYP3A/CYP3A4 substrate > DG02913  CYP3A4 substrate > DG00410  Methylprednisolone
  Target-based classification of drugs > Nuclear receptors > Estrogen like receptors > 3-Ketosteroid receptor > NR3C1 (GR)
  Drugs listed in the Japanese Pharmacopoeia > Chemicals
  Drug metabolizing enzymes and transporters [br08309.html] > Drug metabolizing enzymes

[Comment]
  Therapeutic category: 2456
  ATC code: D07AA01 D10AA02 H02AB04
  Chemical structure group: DG00410
  Product (DG00410): D00407<JP/US> D00751<JP/US> D00979<JP/US>
  Product (mixture): D04250<JP>

[Cross-references]
  CAS: 83-43-2
  PubChem: 7847473
  ChEBI: 6888
  LigandBox: D00407
  J-GLOBAL: J3.872E
